beta-Alanine metabolism; rn00640 Propanoate metabolism; rn01100 Metabolic pathways in Acinetobacter baumannii ATCC 19606 = CIP 70.34 = JCM 6841
Subsystem of Curated model of A. baumannii ATCC 19606 (BioModels MODEL2406250008), a genome-scale metabolic model of Acinetobacter baumannii ATCC 19606 = CIP 70.34 = JCM 6841. It holds 1 reaction and 1 gene.

1. L-Alanine:3-oxopropanoate aminotransferase, EC 2.6.1.18
   L-Alanine + 3-Oxopropanoate ⇌ Pyruvate + beta-Alanine  (cytoplasm)
   Genes: PROKKA_02390